hsa-miR-6797-5p
Homo sapiens, miRTarBase

Content: experimentally tested microRNA to target interactions; genes are those of the organism named

Weak evidence from HITS-CLIP, PMID 19536157 (7):
- CD200R1 (CD200 receptor 1)
- ING5 (inhibitor of growth family member 5)
- MON1B (MON1 vesicular trafficking associated B)
- PTGS1 (prostaglandin-endoperoxide synthase 1)
- SLC2A8 (solute carrier family 2 member 8)
- SOWAHA (sosondowah ankyrin repeat domain family member A)
- STK35 (serine/threonine kinase 35)

Weak evidence from HITS-CLIP, PMID 22927820 (1):
SYT15

Weak evidence from HITS-CLIP, PMID 23313552 (5):
- HBS1L (HBS1 like translational GTPase)
- ITGA3 (integrin subunit alpha 3)
- MLLT1 (MLLT1 super elongation complex subunit)
- SRCAP (Snf2 related CREBBP activator protein)
- ZFP91 (ZFP91 zinc finger protein, atypical E3 ubiquitin ligase)

Weak evidence from HITS-CLIP, PMID 23824327 (5):
SRCIN1, GPRIN3, ATIC, MRM3, CD40LG

Weak evidence from HITS-CLIP, PMID 24906430 (1):
KCNQ5

Weak evidence from HITS-CLIP, PMID 28735896 (1):
- ADCY5 (adenylate cyclase 5)

Weak evidence from PAR-CLIP, PMID 20371350 (10):
LRRC3C, RTN3, TRIM67, ARPC3, HES6, DENND4B, CLDND1, SLC27A1, SESN3, GPR173

Weak evidence from PAR-CLIP, PMID 22012620 (6):
- EDA2R (ectodysplasin A2 receptor)
- IER5 (immediate early response 5)
- PODXL (podocalyxin like)
- RPRD2 (regulation of nuclear pre-mRNA domain containing 2)
- VSTM5 (V-set and transmembrane domain containing 5)
- ZBTB49 (zinc finger and BTB domain containing 49)

Weak evidence from PAR-CLIP, PMID 22100165 (4):
- DUSP4 (dual specificity phosphatase 4)
- OCA2 (OCA2 melanosomal transmembrane protein)
- RAB6B (RAB6B, member RAS oncogene family)
- ZNF491 (zinc finger protein 491)

Weak evidence from PAR-CLIP, PMID 22291592 (3):
CSNK1G2 DYRK1B TAGLN

Weak evidence from PAR-CLIP, PMID 23446348 (10):
TMEM167A, CPM, ARL5B, NRF1, WBP2, POLR2F, UBL4A, PARVG, TUBB2A, STMN1

Weak evidence from PAR-CLIP, PMID 23592263 (139):
ACTR3B, ADD2, AGO2, AIP, AKAP11, AQP2, ARHGAP31, ASTN2, ATG13, ATP2A3, ATP6V1F, ATXN7L3B, BCL2L1, BCL9L, BTF3L4, C10orf55, C20orf96, CANX, CARM1, CASKIN1, CCL22, CCND2, CD3E, CDK14, CHRDL1,
CLSTN1, CNBP, CNOT6L, CTDSP2, DLX2, DNLZ, DPF1, EMP1, ENTPD7, EPB41L1, EPHB2, F2RL3, FBXO40, FBXO44, FKBP5, FN3K, GATA6, GATAD2A, GATAD2B, GCDH, GLYR1, GP5, GPR107, HAND2, HAP1,
HDLBP, HHIP, HLA-A, HOXB5, HOXC4, IGFBP4, KCNA5, KCTD15, KCTD2, KHSRP, KIAA0513, KLHL25, LRP10, MAT1A, MATCAP1, MAVS, MAZ, MGAT5B, MKNK2, MTSS2, MYH14, NACC2, NAV2, NCOR2, NFAT5,
NFIC, NFIX, NLGN2, NOL10, NOVA2, PARP11, PCSK9, PDE4A, PEDS1, PEDS1-UBE2V1, PHF12, PKM, PLEKHG2, PNPLA6, POLR2J3, PPARA, PPFIA3, PRR12, PSME3, PSMF1, PTMA, RAB7A, RARA, REG4, RNF157,
SAMD10, SCD, SFT2D2, SHISA6, SLC29A1, SLC7A5, SMG1, SNU13, SORCS2, STARD3, SUMO1, TBC1D25, TET3, TJP3, TMEM254, TMEM63A, TNPO2, TNRC6B, TP53, TRAF6, TSPYL4, TTF2, TTLL9, UBE2S, UBE2V1,
UBFD1, UPK3BL1, VPS37C, WAC, WEE1, YAE1, ZBTB7B, ZNF134, ZNF460, ZNF467, ZNF619, ZNF70, ZNF710, ZNF740

Weak evidence from PAR-CLIP, PMID 24398324 (3):
- GIGYF1 (GRB10 interacting GYF protein 1)
- LONRF3 (LON peptidase N-terminal domain and ring finger 3)
- PLCG2 (phospholipase C gamma 2)

Weak evidence from PAR-CLIP, PMID 26701625 (75):
ADGRF2P, ADGRL1, ANKRD52, AP2M1, ARHGAP39, BICDL1, CAMTA2, CAPN1, CASTOR2, CBX2, COL1A1, DCXR, DMTN, DOT1L, E2F4, ELFN2, FGFR1, GABRQ, GET3, GTF3C1, H1-0, HIGD2A, HLA-C, HPCAL1, INTS3,
IP6K1, KRT80, MICOS10-NBL1, MLEC, MLF2, NBL1, NCLN, NFE2L1, NHERF1, NKD1, NPTXR, NR1H2, NTSR1, PEX26, PGAP4, PLXNA1, PNPLA2, PPP1R13L, PPP1R9B, PPP2R2A, PRAG1, PTMS, RAB1B, REPIN1, RNF187,
RNF40, S100A16, SACK1H, SEC16A, SENP2, SFN, SH3BP1, SNX11, SOWAHC, SPATA2, SPEF1, SPRY4, SSU72, STX1A, TGFBR3L, TK1, TMEM51, TRAPPC10, TRIR, TUBB, UBE2D3, UBR4, UNC93B1, ZMIZ1, ZNF516

Weak evidence from PAR-CLIP, PMID 27292025 (7):
- BMP8A (bone morphogenetic protein 8a)
- ERGIC1 (endoplasmic reticulum-golgi intermediate compartment 1)
- MORC4 (MORC family CW-type zinc finger 4)
- PHB2 (prohibitin 2)
- PPIA (peptidylprolyl isomerase A)
- SERPINA1 (serpin family A member 1)
- TMEM184B (transmembrane protein 184B)
